MNXR155454: Transport of CystyrAsn, Extracellular

Reaction: PMF (MNXM01) [side 1] + Cystyl-Tyrosyl-Asparagine (MNXM744683) [side 1] = PMF (MNXM01) [side 2] + Cystyl-Tyrosyl-Asparagine (MNXM744683) [side 2]
Mass and charge balanced. Transport between compartments.
Compounds:
- PMF (MNXM01; mnx:PMF), H, charge 1, SMILES [H+]
- Cystyl-Tyrosyl-Asparagine (MNXM744683; biggM:cystyrasn), C16H22N4O6S, charge 0, SMILES NC(=O)C[C@@H](NC(=O)[C@H](CC1=CC=C(O)C=C1)NC(=O)[C@H](N)CS)C(=O)O

The same reaction in each source database:
- BiGG CYSTYRASNt (Transport of CystyrAsn, Extracellular): H+ [cytosol] + Cystyl-Tyrosyl-Asparagine [cytosol] = H+ [extracellular] + Cystyl-Tyrosyl-Asparagine [extracellular]
- VMH CYSTYRASNt: h [extracellular] + Cystyl-Tyrosyl-Asparagine [extracellular] => h [cytosol] + Cystyl-Tyrosyl-Asparagine [cytosol]
